Pathway figure: Identification of protein changes in the blood plasma of lung cancer patients subjected to chemotherapy using a 2D-DIGE approach
Paper: Identification of protein changes in the blood plasma of lung cancer patients subjected to chemotherapy using a 2D-DIGE approach. Andrzej Ciereszko, et al. PLoS One. 2019;14(10):e0223840. PMC6797170, Fig 5
Candidate Homo sapiens genes, from OCR of the figure and alias matching: HADH, RAN, CP, LIPN, AXL, 107966124

Caption: Red proteins are upregulated in cancer patients, green proteins are downregulated in cancer patients. White proteins were not identified in our proteomics study, but are incorporated as part of the network.
